D-Glucose (cpd00027) in ModelSEED biochemistry (part 2 of 2)

formula C6H12O6, charge 0, mass 180.0; SMILES OC[C@H]1OC(O)[C@H](O)[C@@H](O)[C@@H]1O; InChIKey WQZGKKKJIJFFOK-GASJEMHNSA-N

Synonyms: D-(+)-Glucose; D-Glc; D-Glucopyranose; D-glucopyranose; Dextrose; Glc-OH; Glucopyranose; Glucose

KEGG C00031, C00293; MetaCyc Glucopyranose; ChEBI 4167; BiGG glc__D

- H2O + (2R)-4-hydroxy-7-methoxy-3-oxo-3,4-dihydro-2H-1,4-benzoxazin-2-yl beta-D-glucopyranoside => D-Glucose + DIMBOA (rxn45536)
- H2O + DEXTRAN <=> D-Glucose (rxn45549, EC 3.2.1.115)
- H2O + Panose => D-Glucose + Brachiose (rxn45590)
- 1-O-coumaroyl-beta-D-glucose + cyanidin 3-O-(6-O-beta-D-glucosyl-2-O-beta-D-xylosyl-beta-D-galactoside) <=> D-Glucose + H+ + cyanidin O-O-[6-O-(6-O-4-hydroxycinnamoyl-beta-D-glucosyl)-2-O-beta-D-xylosyl-beta-D-galactoside] (rxn45635)
- H2O + Starch <=> D-Glucose + Maltose + Maltodextrins (rxn45644)
- 3 H2O + 3-O-[alpha-L-Rha-(1->4)-[alpha-L-Rha-(1->2)]-beta-D-Glc]-diosgenin => D-Glucose + 2 L-Rhamnose + (3beta,25R)-spirost-5-en-3-ol (rxn45667, EC 3.2.1.189)
- H2O + ginsenoside Rc => D-Glucose + ginsenoside C-Mc1 (rxn45731)
- Maltose + Maltohexaose <=> D-Glucose + Celloheptaose (rxn45787)
- H2O + O-glucosyl-ergosterol => D-Glucose + Ergosterol (rxn45826)
- H2O + 3Glc-Protopanaxadiol-ginsenosides <=> D-Glucose + Protopanaxadiol-type-3OH-ginsenosides (rxn45830)
- H2O + beta-Cellobiose => 2 D-Glucose (rxn45870)
- Betanin + 1-Feruloyl-D-glucose <=> D-Glucose + lampranthin II (rxn46017)
- 3 H2O + XXXG xyloglucan oligosaccharide => D-Glucose + 3 Xyl-alpha(1,6)-Glc (rxn46019, EC 3.2.1.120)
- trans-Cinnamoyl beta-D-glucoside + Alcohols <=> D-Glucose + Alkyl cinnamate (rxn46044, EC 2.3.1.152)
- 1-O-Sinapoyl-beta-D-glucose + cyanidin 3-O-(6-O-beta-D-glucosyl-2-O-beta-D-xylosyl-beta-D-galactoside) <=> D-Glucose + H+ + cyanidin O-O-[6-O-(6-O-sinapoyl-beta-D-glucosyl)-2-O-beta-D-xylosyl-beta-D-galactoside] (rxn46051)
- H2O + Sanchinoside C1 => D-Glucose + Ginsenoside F1 (rxn46119)
- H2O + Neolinustatin <=> D-Glucose + Lotaustralin (rxn46141)
- H2O + LACT => D-Glucose + beta D-Galactose (rxn46145, EC 3.2.1.108)
- H2O + ginsenoside Rh1 => D-Glucose + Protopanaxatriol (rxn46183)
- beta-Glucogallin + (-)-Epigallocatechin <=> D-Glucose + Epigallocatechin 3-gallate (rxn46232)
- Cyanidin 3,7-di-O-beta-D-glucoside + 1-O-4-hydroxybenzoyl-beta-D-glucose <=> D-Glucose + H+ + cyanidin 3-O-glucoside-7-O-(6-O-(p-hydroxybenzoyl)-glucoside) (rxn46317)
- H2O + ginsenoside C-Mx1 => D-Glucose + ginsenoside Mx (rxn46408)
- H2O + (S)-2-hydroxy-but-3-enyl-glucosinolate <=> D-Glucose + H+ + (E,3S)-2-(3-hydroxybutenyl)-thiohydroximate-O-sulfate (rxn46497)
- 2 H2O + ginsenoside Rb3 => 2 D-Glucose + ginsenoside Mx (rxn46553)
- 3 H2O + Cellotetraose => 4 D-Glucose (rxn46555)
- benzenecarboxylic acid beta-D-glucose ester + des-acyl avenacin A <=> D-Glucose + avenacin A-2 (rxn46595)
- H2O + protogracillin <=> D-Glucose + 26-degluco-protogracillin (rxn46691)
- des-acyl avenacin A + N-methylanthraniloyl-beta-D-glucopyranose <=> D-Glucose + Avenacin A-1 (rxn46787)
- Mirtillin + 1-O-beta-D-malylglucose <=> D-Glucose + delphinidin 3-O-(6"-O-malyl-beta-D-glucoside) (rxn46826)
- H2O + Flavonol-3-O-B-D-Glucosides <=> D-Glucose + Flavanols (rxn46940)
- H2O + Brachiose <=> D-Glucose + beta-D-Glucose (rxn46950, EC 3.2.1.205)
- 2 H2O + 3GlcGlc-Protopanaxadiol-ginsenosides <=> 2 D-Glucose + Protopanaxadiol-type-3OH-ginsenosides (rxn46967)
- H2O + H+ + quercetin 4'-O-glucoside <=> D-Glucose + Quercetin (rxn46972)
- Sucrose + Levan n <=> D-Glucose + 6,6-kestotetraose (rxn47054)
- H2O + Nigerose => 2 D-Glucose (rxn47070)
- beta-Glucogallin + Pentagalloyl-beta-D-glucose <=> D-Glucose + 4-O-digalloyl-1,2,3,6-tetra-O-beta-D-galloylglucose (rxn47073)
- 2 H2O + 20(S)-ginsenoside Rg3 => 2 D-Glucose + Protopanaxadiol (rxn47079)
- H2O + 4-nitrophenyl-beta-D-glucopyranoside <=> D-Glucose + PNP (rxn47082)
- 2 H2O + ginsenoside Rb1 => 2 D-Glucose + 20(S)-ginsenoside Rg3 (rxn47164, EC 3.2.1.192)
- H2O + Gluconapin <=> D-Glucose + H+ + 3-butenyl-thiohydroximate-O-sulfate (rxn47193)
- H2O + 2-phenylethyl beta-D-glucopyranoside <=> D-Glucose + 2-phenylethanol (rxn47265)
- 2 H2O + ginsenoside R1 => D-Glucose + Xylose + Ginsenoside F1 (rxn47290)
- H2O + CPD-15978 => D-Glucose + D-glucose-6-phosphate (rxn47351)
- beta-Glucogallin + 2-O-digalloyl-1,3,4,6-tetra-O-beta-D-galloylglucose <=> D-Glucose + 2,3-O-digalloyl-1,4,6-tri-O-beta-D-galloylglucose (rxn47353)
- Sucrose + 1F-beta-D-Fructosylsucrose <=> D-Glucose + 1,6-kestotetraose (rxn47450)
- H2O + Beta-D-glucosides <=> D-Glucose + Non-Glucosylated-Glucose-Acceptors (rxn47486)
- H2O + Glucobrassicin <=> D-Glucose + H+ + indol-3-ylacetothiohydroxamate-O-sulfonate (rxn47532)
- H2O + Cyanidin 3,7-di-O-beta-D-glucoside <=> D-Glucose + Cyanidin 3-O-glucoside (rxn47574)
- beta-Glucogallin + 1-O,2-O,6-O-Trigalloyl-beta-D-glucose <=> D-Glucose + 1,2,3,6-Tetrakis-O-galloyl-beta-D-glucose (rxn47598)
- Pelargonidin 3-glucoside + 1-O-beta-D-malylglucose <=> D-Glucose + pelargonidin 3-O-(6"-O-malyl-beta-D-glucoside) (rxn47626)
- H2O + ginsenoside Rd => D-Glucose + ginsenoside F2 (rxn47638)
- Amaranthin + 1-O-coumaroyl-beta-D-glucose <=> D-Glucose + 4-coumaroylamaranthin (rxn47641)
- H2O + Gentiobiose <=> 2 D-Glucose (rxn47650)
- H2O + Biochanin A-beta-D-glucoside <=> D-Glucose + H+ + Biochanin A (rxn47715)
- H2O + 20-Glc-Glc-Protopanaxadiol-ginsenosides <=> D-Glucose + 20-Glc-Protopanaxadiol-ginsenosides (rxn47745)
- 3 H2O + ginsenoside Rb1 => 3 D-Glucose + (3beta,12beta)-3,12-dihydroxydammar-24-en-20-yl beta-D-glucopyranoside (rxn47813)
- 4 H2O + Pedunculagin <=> D-Glucose + 3 H+ + 2 3,4,5,3',4',5'-hexahydroxydiphenate (rxn47832)
- H2O + gypenoside XVII => D-Glucose + gypenoside LXXV (rxn47956)
- H2O + Glucoerucin <=> D-Glucose + H+ + 2-[4-(methylsulfanyl)butyl]-thiohydroximate-O-sulfate (rxn48089)
- H2O + 4-Methoxyglucobrassicin <=> D-Glucose + H+ + 4-methoxy-3-indolylmethyl glucosinolate aglycone (rxn48110)
- 2 H2O + ginsenoside Rb1 => 2 D-Glucose + ginsenoside F2 (rxn48113)
- 1-O-4-hydroxybenzoyl-beta-D-glucose + bisdeacylplatyconin <=> D-Glucose + H+ + delphinidin 3-O-rutinoside-7-O-(6-O-(p-hydroxybenzoyl)-glucoside) (rxn48182)
- H2O + ginsenoside Rh2 => D-Glucose + Protopanaxadiol (rxn48212)
- H2O + Sinigrin <=> D-Glucose + H+ + 2-propenyl-thiohydroximate-O-sulfate (rxn48230)
- 2 H2O + ginsenoside Rb3 <=> D-Glucose + Xylose + ginsenoside F2 (rxn48257)
- 6-O-[(3S)-3,4-dihydroxy-2-methylenebutanoyl]-D-glucose => D-Glucose + tulipalin B (rxn48352, EC 4.2.99.23)
- beta-Glucogallin + 1-O,6-O-Digalloyl-beta-D-glucose <=> D-Glucose + 1-O,2-O,6-O-Trigalloyl-beta-D-glucose (rxn48435)
- H2O + Taxiphyllin <=> D-Glucose + HCN + p-Hydroxybenzaldehyde (rxn48470)
- H2O + 20(S)-ginsenoside Rg3 => D-Glucose + ginsenoside Rh2 (rxn48498)
- H2O + glucosyl-oleandomycin => D-Glucose + Romicil (rxn48516)
- H2O + (5R)-5-O-[alpha-D-glucosyl-(1->2)-beta-D-galactosyl]-5-hydroxy-L-lysyl-[collagen] <=> D-Glucose + (5R)-5-O-(beta-D-galactosyl)-5-hydroxy-L-lysyl-[collagen] (rxn48662)
- H2O + Avenacoside A <=> D-Glucose + 26-desgluco-avenacoside A (rxn48757)
- H2O + Glucocerebroside <=> D-Glucose + an N-acylsphing-4-enine (rxn48820)
- Sucrose + [6)-beta-D-fructofuranosyl-(2->](n) alpha-D-glucopyranoside <=> D-Glucose + [6)-beta-D-fructofuranosyl-(2->](n+1) alpha-D-glucopyranoside (rxn48849)
- 2 D-glucose-1-phosphates <=> D-Glucose + D-glucose 1,6-bisphosphate (rxn49060)
- H2O + (R)-Prunasin <=> D-Glucose + MANDELONITRILE (rxn49069)
- H2O + CELB => D-Glucose + beta-D-Glucose (rxn49973)
- H2O + (2R)-2-beta-D-Glucopyranosyloxy-4-hydroxy-7-methoxy-(2H)-1,4-benzoxazin-3(4H)-one => D-Glucose + DIMBOA (rxn50255)
- H2O + DIBOA beta-D-glucoside => D-Glucose + DIBOA (rxn50256)
- H2O + N-acyl-1-beta-D-glucosyl-15-methylhexadecasphing-4-enine <=> D-Glucose + N-acyl-15-methylhexadecasphing-4-enine (rxn50312)
- 6-O-[(3S)-3,4-dihydroxy-2-methylenebutanoyl]-D-glucose => D-Glucose + tulipalin B (rxn50848)
- 2 H2O + 20(S)-ginsenoside Rg3 => 2 D-Glucose + (20S)-protopanaxadiol (rxn51238)
- 2 H2O + ginsenoside Rd => 2 D-Glucose + (20S)-ginsenoside C-K (rxn51239)
- H2O + Sanchinoside C1 => D-Glucose + (20S)-ginsenoside F1 (rxn51246)
- H2O + oleuropein => D-Glucose + oleuropein aglycone (rxn53958)
- H2O + 25-substituted-cholesteryl beta-D-glucoside <=> D-Glucose + 25-substituted-cholesterol (rxn54444)
- H2O + beta-D-glucosyl-(1->3)-O-chenodeoxycholate => D-Glucose + Chenodiol (rxn54449)
- H2O + beta-D-glucosyl-(1->3)-O-lithocholate => D-Glucose + Lithocholate (rxn54450)
- H2O + 20(S)-ginsenoside Rg3 => D-Glucose + (20S)-ginsenoside Rh2 (rxn54602)
- H2O + beta-D-glucosyl-(1<->1)-N-octadecanoylsphing-4-enine <=> D-Glucose + N-octadecanoylsphing-4-enine (rxn54637)
- H2O + D-Glucosylsphingosine <=> D-Glucose + Sphingoid (rxn54638)
- H2O + 3-O-beta-D-glucosyl-beta-sitosterol => D-Glucose + Sitosterol (rxn55176)
- H2O + campesteryl 3-beta-D-glucoside => D-Glucose + Campesterol (rxn55177)
- H2O + 3-O-beta-D-glucopyranosylstigmasterol => D-Glucose + Stigmasterol (rxn55178)
- H2O + Maltose => D-Glucose + alpha-D-Glucose (rxn56601)
- H2O + Nigerose => D-Glucose + alpha-D-Glucose (rxn56602)
- H2O + 2-alpha-D-Glucosyl-D-glucose => D-Glucose + alpha-D-Glucose (rxn56603)
- H2O + Glucosinolates <=> D-Glucose + H+ + No-Alkenyl-Thiohydroximate-O-Sulfates (rxn56680)
- H2O + 3-hydroxypropyl-glucosinolate <=> D-Glucose + H+ + (Z)-3-hydroxypropyl-N-(sulfonatooxy)methanimidothioate (rxn56681)
- O2 + Sorbitol => H2O2 + D-Glucose (rxn56729)
- D-Glucose [outside] + 2 Na+ [outside] <=> D-Glucose [inside] + 2 Na+ [inside] (rxn56933)
- D-Glucose [outside] + Na+ [outside] <=> D-Glucose [inside] + Na+ [inside] (rxn56949)
- H2O + Luteolin 7-O-glucoside <=> D-Glucose + H+ + Luteolin (rxn57297)
- H2O + glucoevatromonoside => D-Glucose + evatromonoside (rxn57508)
- H2O + 3-Ketolactose => D-Glucose + 3-dehydro-D-galactopyranose (rxn58724)
- Puerarin + 3-dehydro-alpha-D-glucose <=> D-Glucose + 3''-dehydropuerarin (rxn58784)
- NADPH + H+ => NADP + D-Glucose (rxn59055)
- 2 H+ [outside] + Gluconolactone [outside] + 2 e- [inside] <=> D-Glucose [outside] (rxn59153)
- H2O + purpurea glycoside A => D-Glucose + Digitoxin (rxn59352)
- H2O + a flavonoid beta-D-glucoside <=> D-Glucose + Flavonoids (rxn59633)
- H2O + 3'-keto-alpha,alpha-trehalose => D-Glucose + 3-dehydro-alpha-D-glucose (rxn59657)
- H2O + 2-alpha-D-Glucosyl-D-glucose => D-Glucose + beta-D-Glucose (rxn59856)
- 2 Maltose <=> D-Glucose + Amylotriose (rxn59933)
- H2O + 3'-dehydromaltose => D-Glucose + 3-dehydro-alpha-D-glucose (rxn60271)
- H2O + cellobiosan => D-Glucose + 1,6-Anhydro-beta-D-glucose (rxn60318)
- Tropine + (R)-3-(phenyl)lactate glucoside <=> D-Glucose + Littorine (rxn60465)
- H2O + CPD-15982 => D-Glucose + D-glucose-6-phosphate (rxn60532)
- H2O + beta-D-glucosyl-(1<->1')-N-hexadecanoylsphing-4-enine <=> D-Glucose + sphing-4-enine-16-ceramide (rxn60707)
- H2O + Glycogens <=> D-Glucose + Glycogens (rxn60806)
- H2O + 1-3-beta-D-Glucans <=> D-Glucose + 1-3-beta-D-Glucans (rxn60807)
- H2O + 1-3-alpha-D-Glucans <=> D-Glucose + 1-3-alpha-D-Glucans (rxn60808)
- H2O + 1-4-beta-D-Glucan <=> D-Glucose + 1-4-beta-D-Glucan (rxn60809)
- H2O + 1-4-alpha-D-Glucan <=> D-Glucose + 1-4-alpha-D-Glucan (rxn60810)
- Sucrose + Levan <=> D-Glucose + Levan (rxn60830)
- Sucrose + Inulin <=> D-Glucose + Inulin (rxn60831)
Consumed in:
- ATP + D-Glucose <=> ADP + H+ + D-glucose-6-phosphate (rxn00216, EC 2.7.1.1, 2.7.1.2)
- NAD + D-Glucose <=> NADH + H+ + Gluconolactone (rxn00217, EC 1.1.1.118, 1.1.1.121)
- NADP + D-Glucose <=> NADPH + H+ + D-Glucono-1,4-lactone (rxn00218, EC 1.1.1.119)
- O2 + D-Glucose => H2O2 + 2-Dehydro-D-glucose (rxn00219, EC 1.1.3.10)
- D-Glucose <=> D-Fructose (rxn00223, EC 5.3.1.5)
- D-Glucose + UDP-galactose <=> UDP + H+ + LACT (rxn00356, EC 2.4.1.22)
- D-Glucose + ITP <=> H+ + D-glucose-6-phosphate + IDP (rxn00518, EC 2.7.1.1)
- D-Glucose + Glycerol-3-phosphate <=> D-glucose-6-phosphate + Glycerol (rxn00617, EC 2.7.1.142)
- D-Glucose + D-Fructose <=> Gluconolactone + Sorbitol (rxn00633, EC 1.1.99.28)
- D-Glucose + dATP <=> H+ + D-glucose-6-phosphate + dADP (rxn00841, EC 2.7.1.1)
- D-Glucose <=> beta-D-Glucose (rxn01171, EC 5.1.3.3)
- D-Glucose + Coniferol => H2O + Coniferin (rxn01889, EC 3.2.1.126)
- D-Glucose + (R)-Prunasin <=> H2O + (R)-Amygdalin (rxn02139, EC 3.2.1.117)
- D-Glucose + Sinapine <=> Choline + 1-O-Sinapoyl-beta-D-glucose (rxn02207, EC 2.3.1.91)
- D-Glucose + Sinapyl alcohol => H2O + Syringin (rxn02574, EC 3.2.1.126)
- D-Glucose + p-Coumaryl alcohol => H2O + p-Coumaryl alcohol 4-O-glucoside (rxn02816, EC 3.2.1.126)
- D-Glucose + 2-Coumarinate => H2O + beta-D-Glucosyl-2-coumarinate (rxn03402, EC 3.2.1.21)
- D-Glucose + Tyrosol <=> H2O + Salidroside (rxn03444)
- ADP + D-Glucose <=> AMP + H+ + D-glucose-6-phosphate (rxn04042, EC 2.7.1.147)
- NADP + D-Glucose <=> NADPH + H+ + Gluconolactone (rxn04945, EC 1.1.1.119, 1.1.1.360)
- D-Glucose [outside] + Phosphoenolpyruvate [inside] => Pyruvate [inside] + D-glucose-6-phosphate [inside] (rxn05226)
- D-Glucose + A <=> Gluconolactone + AH2 (rxn05806, EC 1.1.99.10, 1.1.99.35)
- D-Glucose => D-glucose-6-phosphate (rxn06118, EC 2.7.1.63)
- D-Glucose + Protein N-pros-phosphohistidine <=> D-glucose-6-phosphate + Protein histidine (rxn06231, EC 2.7.1.69)
- D-Glucose => Sucrose (rxn06618, EC 2.4.1.9)
- 5 D-Glucose + Amylose <=> H2O + 5 Maltose (rxn06881, EC 2.4.1.25)
- D-Glucose + Q <=> Gluconolactone + QH2 (rxn07122, EC 1.1.5.2)
- Acetyl-CoA + D-Glucose <=> CoA + 6-Acetyl-D-glucose (rxn08607, EC 2.3.1.79)
- H2O [inside] + D-Glucose [inside] + Ubiquinone-8 [outside] => H+ [inside] + GLCN [inside] + Ubiquinol-8 [outside] (rxn08608)
- ATP + D-Glucose <=> ADP + H+ + beta-D-Glucose 6-phosphate (rxn09502)
- D-Glucose [inside] + PtsG-EIIBC-phosphate [outside] <=> D-glucose-6-phosphate [outside] + PtsG-EIIBC [outside] (rxn11104)
- D-Glucose + Acyl phosphate <=> Carboxylic acid + D-glucose-6-phosphate (rxn11913, EC 2.7.1.61)
- D-Glucose + Phosphoramidate => NH3 + Glucose-1-phosphate (rxn12157, EC 2.7.1.62)
- D-Glucose + Pyrroloquinoline-quinone => Gluconolactone + PQQH2 (rxn12200)
- D-Glucose => H2O + Glycogen (rxn13297)
- D-Glucose + Triphosphate <=> PPi + H+ + D-glucose-6-phosphate (rxn13519)
- ATP + D-Glucose => ADP + Phosphate + H+ + Glycogen (rxn13710, EC 2.4.1.18)
- NADP [inside] + D-Glucose [outside] <=> NADPH [inside] + H+ [inside] + Gluconolactone [outside] (rxn13834)
- D-Glucose + Q <=> Gluconolactone + Ubiquinol-8 (rxn13897)
- D-Glucose + ADPglucose <=> ADP + H+ + TRHL (rxn13954, EC 2.4.1.245)
- D-Glucose => H2O + Brachiose (rxn14329, EC 3.2.1.10)
- D-Glucose + Amylose <=> Maltose (rxn15532, EC 2.4.1.25)
- D-Glucose + 4-Hydroxybenzoate => H2O + 4-(beta-D-Glucosyloxy)benzoate (rxn15907, EC 3.2.1.-)
- D-Glucose <=> alpha-D-Glucose (rxn34297)
- D-Glucose + C15602 <=> Gluconolactone + p-Hydroquinone (rxn39262, EC 1.1.5.9)
- D-Glucose + Protein N-pros-phosphohistidine <=> Protein histidine + alpha-D-Glucose 6-phosphate (rxn39360)
- D-Glucose + (Fru)1(*)2 <=> Sucrose (rxn39601)
- D-Glucose + NDP-glucose <=> NDP + TRHL (rxn40301)
- D-Glucose => Amylotriose (rxn41218)
- D-Glucose + NDP-alpha-D-glucoses <=> TRHL + Nucleoside-Diphosphates (rxn41403, EC 2.4.1.245)
- D-Glucose + 2-acetonyl-7-hydroxy-5-methylchromone <=> H2O + Aloesin (rxn41563)
- D-Glucose + (-)-Medicarpin => H2O + (-)-Medicocarpin (rxn41960)
- D-Glucose [outside] + H+ [inside] + PTSH-PHOSPHORYLATED [inside] <=> D-glucose-6-phosphate [inside] + Protein-Histidines [inside] (rxn42648)
- D-Glucose [outside] + 2 H+ [inside] + ETR-Quinones [inside] <=> 2 H+ [outside] + Gluconolactone [outside] + ETR-Quinols [inside] (rxn42829, EC 1.1.5.9)
- D-Glucose => Maltose (rxn42841)
- D-Glucose + Daphnetin => H2O + 7-hydroxy-8-[(2S,3R,4S,5S,6R)-3,4,5-trihydroxy-6-(hydroxymethyl)oxan-2-yl]oxychromen-2-one (rxn42931)
- D-Glucose + H+ + BE 13793C <=> H2O + ED 110 (rxn43299)
- D-Glucose + Acceptor <=> Gluconolactone + Donor-H2 (rxn43580, EC 1.1.99.35)
- D-Glucose => Choline + 1-O-Sinapoyl-beta-D-glucose (rxn43907, EC 2.3.1.91)
- UDP-glucose + D-Glucose <=> UDP + H+ + TRHL (rxn44034)
- D-Glucose + Scopoletin => H2O + Scopolin (rxn44618)
- D-Glucose + (-)-Maackiain => H2O + Trifolirhizin (rxn45247)
- D-Glucose + Cyanidin 3-O-glucoside => H2O + cyanidin-3,5-diglucoside (rxn45735)
- D-Glucose + Esculetin => H2O + Cichoriin (rxn45827)
- D-Glucose + Hymecromone => H2O + 4-methylumbelliferyl glucoside (rxn46049)
- D-Glucose + Quinol => H2O + Ursin (rxn46078)
- D-Glucose + Daphnetin => H2O + Daphnin (rxn46235)
- D-Glucose + Dichloroarcyriaflavin A <=> H2O + 4'-O-Demethylrebeccamycin (rxn46459, EC 4.3.3.5)
- O2 + D-Glucose => H2O2 + Gluconolactone (rxn47432)
- D-Glucose [outside] + Ubiquinones [inside] <=> Gluconolactone [outside] + Ubiquinols [inside] (rxn47695, EC 1.1.5.2)
- D-Glucose + UDP-D-galactopyranose <=> UDP + H+ + LACT (rxn48062, EC 2.4.1.22)
- D-Glucose + Esculetin => H2O + Esculin (rxn48128)
- D-Glucose + NAD-P-OR-NOP <=> H+ + Gluconolactone + NADH-P-OR-NOP (rxn48251, EC 1.1.1.47)
- NADP + D-Glucose <=> NADPH + H+ + 3-dehydro-alpha-D-glucose (rxn48261)
- O2 + D-Glucose => H2O2 + 2-dehydro-D-glucose (rxn48624)
- D-Glucose + a ubiquinone <=> Gluconolactone + a ubiquinol (rxn49459)
- D-Glucose + Sulfur-Acceptors <=> 2 H+ + Gluconolactone + Donor-H2 (rxn49630)
- D-Glucose [outside] + N(pros)-phospho-L-histidyl-[protein] [inside] <=> D-glucose-6-phosphate [inside] + L-histidyl-[protein] [inside] (rxn50181)
- D-Glucose + a_quinone <=> Gluconolactone + a quinol (rxn52456)
- NADP + D-Glucose <=> NADPH + H+ + 6-dehydro-D-glucose (rxn56993)
- D-Glucose + Eriodictyol => H2O + eriodictyol-7-O-beta-D-glucoside (rxn57139)
- D-Glucose + Apigenin => H2O + Cosmetin (rxn58985)
- D-Glucose + Luteolin => H2O + luteolin 4'-O-beta-D-glucoside (rxn59035)
- D-Glucose + Phloretin => H2O + Phlorizin (rxn59479)
- 2 D-Glucose + (+)-Pinoresinol => 2 H2O + (+)-pinoresinol diglucoside (rxn59623)
- D-Glucose + Naringenin => H2O + Prunin (rxn60087)
- D-Glucose + Kaempferol => H2O + Kaempferol 3-O-glucoside (rxn60243)
- D-Glucose + 2 Cytochromes-C-Oxidized <=> 2 H+ + 2 Cytochromes-C-Reduced (rxn60259)